RANK Ligand
Mus musculus, Comparative Toxicogenomics Database, MeSH D053245

RANK Ligand results in increased phosphorylation of protein:
- Mapk1, Mapk14, Mapk3, Mapk8 (PMID 36563736)
- Chuk, Nfkbia, Rela (PMID 37651802)

RANK Ligand results in increased expression of mRNA:
- Acp5, Atp6v1a, Ctsk, Mmp9, Nfatc1 (PMID 37651802)

RANK Ligand affects the expression of mRNA:
- Acp5, Nfatc1 (PMID 36563736)

RANK Ligand results in increased expression of protein:
- Rela (PMID 37651802)

Interactions in context:
- diosmetin inhibits the reaction [RANK Ligand affects the expression of ACP5 mRNA] (PMID 36563736)
- ugonin L inhibits the reaction [RANK Ligand results in increased expression of ACP5 mRNA] (PMID 37651802)
- ugonin L inhibits the reaction [RANK Ligand results in increased expression of ATP6V1A mRNA] (PMID 37651802)
- [ugonin L co-treated with RANK Ligand] results in increased expression of BAK1 mRNA (PMID 37651802)
- [ugonin L co-treated with RANK Ligand] results in increased expression of BAX mRNA (PMID 37651802)
- [ugonin L co-treated with RANK Ligand] results in increased cleavage of CASP3 protein (PMID 37651802)
- [ugonin L co-treated with RANK Ligand] results in increased expression of CASP3 mRNA (PMID 37651802)
- ugonin L inhibits the reaction [RANK Ligand results in increased phosphorylation of CHUK protein] (PMID 37651802)
- ugonin L inhibits the reaction [RANK Ligand results in increased expression of CTSK mRNA] (PMID 37651802)
- [ugonin L co-treated with RANK Ligand] results in increased expression of CYC mRNA (PMID 37651802)
- alisol B inhibits the reaction [[RANK Ligand co-treated with Macrophage Colony-Stimulating Factor] results in increased expression of FOS protein] (PMID 20412788)
- [RANK Ligand co-treated with Macrophage Colony-Stimulating Factor] results in increased expression of FOS protein (PMID 20412788)
- diosmetin inhibits the reaction [RANK Ligand results in increased phosphorylation of MAPK1 protein] (PMID 36563736)
- ugonin L inhibits the reaction [RANK Ligand results in increased phosphorylation of MAPK1 protein] (PMID 37651802)
- diosmetin inhibits the reaction [RANK Ligand results in increased phosphorylation of MAPK14 protein] (PMID 36563736)
- diosmetin inhibits the reaction [RANK Ligand results in increased phosphorylation of MAPK3 protein] (PMID 36563736)
- alisol B inhibits the reaction [[RANK Ligand co-treated with Macrophage Colony-Stimulating Factor] results in increased phosphorylation of MAPK8 protein] (PMID 20412788)
- diosmetin inhibits the reaction [RANK Ligand results in increased phosphorylation of MAPK8 protein] (PMID 36563736)
- [RANK Ligand co-treated with Macrophage Colony-Stimulating Factor] results in increased phosphorylation of MAPK8 protein (PMID 20412788)
- ugonin L inhibits the reaction [RANK Ligand results in increased phosphorylation of MAPK8 protein] (PMID 37651802)
- ugonin L inhibits the reaction [RANK Ligand results in increased expression of MMP9 mRNA] (PMID 37651802)
- alisol B inhibits the reaction [[RANK Ligand co-treated with Macrophage Colony-Stimulating Factor] results in increased expression of NFATC1 protein] (PMID 20412788)
- diosmetin inhibits the reaction [RANK Ligand affects the expression of NFATC1 mRNA] (PMID 36563736)
- [RANK Ligand co-treated with Macrophage Colony-Stimulating Factor] results in increased expression of NFATC1 protein (PMID 20412788)
- ugonin L inhibits the reaction [RANK Ligand results in increased expression of NFATC1 mRNA] (PMID 37651802)
- ugonin L inhibits the reaction [RANK Ligand results in increased phosphorylation of NFKBIA protein] (PMID 37651802)
- ugonin L inhibits the reaction [RANK Ligand results in increased expression of RELA protein] (PMID 37651802)
- ugonin L inhibits the reaction [RANK Ligand results in increased phosphorylation of RELA protein] (PMID 37651802)

Effects on cell and tissue processes:
- RANK Ligand results in increased negative regulation of apoptotic process, in RAW 264.7 Cells (PMID 37651802)
- ugonin L inhibits the reaction [RANK Ligand results in increased negative regulation of apoptotic process], in RAW 264.7 Cells (PMID 37651802)
- diosmetin inhibits the reaction [RANK Ligand results in increased positive regulation of bone resorption], in Bone Marrow, Monocytes, Cell Line (PMID 36563736)
- RANK Ligand results in increased positive regulation of bone resorption, in Bone Marrow, Monocytes, Cell Line (PMID 36563736)
- RANK Ligand results in increased positive regulation of bone resorption, in RAW 264.7 Cells (PMID 37651802)
- ugonin L inhibits the reaction [RANK Ligand results in increased positive regulation of bone resorption], in RAW 264.7 Cells (PMID 37651802)
- alisol B inhibits the reaction [[RANK Ligand co-treated with Macrophage Colony-Stimulating Factor] results in increased positive regulation of osteoclast development], in Osteoblasts (PMID 20412788)
- [RANK Ligand co-treated with Macrophage Colony-Stimulating Factor] results in increased positive regulation of osteoclast development, in Osteoblasts (PMID 20412788)
- RANK Ligand results in increased positive regulation of osteoclast differentiation, in RAW 264.7 Cells (PMID 37651802)
- ugonin L inhibits the reaction [RANK Ligand results in increased positive regulation of osteoclast differentiation], in RAW 264.7 Cells (PMID 37651802)
- diosmetin inhibits the reaction [RANK Ligand results in increased positive regulation of osteoclast proliferation], in Bone Marrow, Monocytes, Cell Line (PMID 36563736)
- RANK Ligand results in increased positive regulation of osteoclast proliferation, in Bone Marrow, Monocytes, Cell Line (PMID 36563736)
- RANK Ligand results in increased positive regulation of osteoclast proliferation, in RAW 264.7 Cells (PMID 37651802)
- ugonin L inhibits the reaction [RANK Ligand results in increased positive regulation of osteoclast proliferation], in RAW 264.7 Cells (PMID 37651802)
